PGF2a (made or released through Cbr1+Cbr1b)
Organism: Mus musculus

Receptors in cell-cell communication lists:
1. Ptgfr (Prostaglandin F2-alpha receptor): listed by CellChatDB v2; Prostaglandin signalling; non-protein signaling; PMID 34949672, 21508345